ABC subunit of A-band LPS efflux transporter (wzt, PA5450)

Organism: Pseudomonas aeruginosa PAO1
Location: Cytoplasmic Membrane
General function: lipopolysaccharide transport, O antigen biosynthetic process
Specific function: ATPase activity, ATP binding

Gene Ontology
Component: ATP-binding cassette (ABC) transporter complex, transmembrane substrate-binding subunit-containing; inner membrane complex
Function: ATPase activity; ATP binding
Process: lipopolysaccharide transport; O antigen biosynthetic process